ninvosudil
Type: synthetic organic

Targets:
protein kinase C epsilon [PRKCE] (inhibitor, inhibition; pIC50 6.5; human; PMID 20462760)
protein kinase N2 [PKN2] (inhibitor, inhibition; pIC50 7.2; human; PMID 20462760)
Rho associated coiled-coil containing protein kinase 1 [ROCK1] (inhibitor, inhibition; pKi 6.8; human; PMID 9353125)
Rho associated coiled-coil containing protein kinase 1 [ROCK1] (inhibitor, inhibition; pIC50 5.9-7.3; human; PMID 20462760, 19597037)
Rho associated coiled-coil containing protein kinase 2 [ROCK2] (inhibitor, inhibition; pIC50 6.3-7.2; human; PMID 20462760, 19597037)
Rho associated coiled-coil containing protein kinase 2 [ROCK2] (inhibitor, inhibition; pKi 6.8-6.9; human; PMID 9353125, 19597037)